Pathway figure: PAK1 is a key molecular determinant in major cell proliferation pathways
Paper: P21-Activated Kinase 1: Emerging biological functions and potential therapeutic targets in Cancer. Dahong Yao, et al. Theranostics. 2020;10(21):9741-9766. PMC7449905, Figure 4
Automatic matches of the figure's words to Homo sapiens gene names (unchecked): PAK1, CTNNB1, EGFR, EGF, RAC1, MTOR, MYC, LEF1, JUN

Caption: PAK1 is a key molecular determinant in major cell proliferation pathways. (A) PAK1 promotes Wnt / β-catenin signaling via activating β-catenin. The activation of β-catenin by PAK1 is mainly through direct phosphorylation and PAK1-AKT-GSK-3β pathway. After activation, β-catenin translocates to the nucleus and activates the transcription of a series of oncogenes, such as MYC and MMPs. (B) PAK1 is at the core of EGFR/HER2/MAPK pathways, and PAK1 precisely regulates EGFR/HER2/MAPK network to regulate cancer cell.
